Pathway figure: MiR-199a-3p and miR-199a-5p might affect MAPK signaling pathway by regulating DUSP5 and MAP3K11
Paper: MiR-199a-3p/5p participated in TGF-β and EGF induced EMT by targeting DUSP5/MAP3K11 in pterygium. Siying He, et al. J Transl Med. 2020;18:332. PMC7461358, F10
Candidate Homo sapiens genes, from OCR of the figure and alias matching: MAX, PLAT, UNG, PARVA, ACVR2A

Caption: MiR-199a-3p and miR-199a-5p might affect MAPK signaling pathway by regulating DUSP5 and MAP3K11. a KEGG pathway network for miR-199a-3p and miR-199a-5p. Genes that enrich for selected terms are displayed as small nodes connecting to the larger pathway nodes. Both of DUSP5 and MAP3K11 were related to MAPK signaling pathway. b Based on KEGG pathway analysis, miR-199a-3p and miR-199a-5p had an effect on EMT process through MAPK by targeting DUSP5 or MAP3K11
